Text mining of the figure suggests these Homo sapiens genes: HGF, GRB2, SMAD2, SMAD3, SMAD4, CDH1, EGR1

Caption: The involvement of the ERK pathway in the TGF-β-induced epithelial-mesenchymal transition. After TGF-β induces the phosphorylation of serine and/or tyrosine on TβRI and/or ShcA, ShcA is capable of recruiting Grb2 and Sos to active ERK1/2 through Ras, Raf, and MEK1/2. The activation of Ras can also be induced by HGF to control the EMT, which is regulated by Snail. This figure depicts the cross-talk between ERK, TGF-β, and other factors in different cellular systems and illustrates how these networks may function in a stimuli-dependent manner to determine the EMT response.
Paper: The Roles of Mitogen-Activated Protein Kinase Pathways in TGF-β-Induced Epithelial-Mesenchymal Transition. Ting Gui, et al. J Signal Transduct. 2012;2012:289243. PMC3272823, F3
Pathway figure: Involvement of the ERK pathway in the TGF-Beta-induced epithelial-mesenchymal transition
